# MOCO_RNA_motif regulon

Organism: Photorhabdus luminescens subsp. laumondii TTO1
Source: RegPrecise 3
Regulator type: RNA regulatory element
Size: 4 genes in 1 operons
Method: comparative genomics reconstruction; positions are relative to the first gene's start codon

Regulated operons:
- moaA-moaC-moaD-moaE. Element: TATGGAATTAACTCC... at -130 (score 95.2). Genes: moaA (plu1499): Molybdenum cofactor biosynthesis protein MoaA; moaC (plu1500): Molybdenum cofactor biosynthesis protein MoaC; moaD (plu1501): Molybdopterin synthase small subunit; moaE (plu1502): Molybdopterin synthase catalytic subunit.

Biological process: Molybdopterin biosynthesis
Effector: Molybdenum
Regulator family: RF01055
Regulog: MOCO_RNA_motif - Enterobacteriales
